Glycodeoxycholic Acid
Leucoraja erinaceus, Comparative Toxicogenomics Database, MeSH D006002

Glycodeoxycholic Acid results in increased activity of protein:
- NR1H5 (PMID 17567710)
